(3E,5E,7E,10R,12R,13E,16R,17R,18S,22S)-22-ethyl-10,12,16,18-tetrahydroxy-17-methyl-1-oxacyclodocosa-3,5,7,13-tetraen-2-one (cpd32300) in ModelSEED biochemistry

formula C24H38O6, charge 0, mass 422.561; SMILES CC[C@H]1CCC[C@H](O)[C@@H](C)[C@H](O)C/C=C/[C@H](O)C[C@H](O)C/C=C/C=C/C=C/C(=O)O1; InChIKey FNIKCWYOGPPYQT-ZGLMDMDISA-N

Synonyms: spinosyn macrolactone

MetaCyc CPD-14625

Formed in:
- 11 NADPH + 22 H+ + 9 Malonyl-CoA => 5 H2O + 11 NADP + 11 CoA + 11 CO2 + (3E,5E,7E,10R,12R,13E,16R,17R,18S,22S)-22-ethyl-10,12,16,18-tetrahydroxy-17-methyl-1-oxacyclodocosa-3,5,7,13-tetraen-2-one (rxn40913)
- (16S)-16-methyl-9,11,15,17,21-pentahydroxytricos-2,4,6,12-tetraenoyl-[SpnE polyketide synthase] <=> (3E,5E,7E,10R,12R,13E,16R,17R,18S,22S)-22-ethyl-10,12,16,18-tetrahydroxy-17-methyl-1-oxacyclodocosa-3,5,7,13-tetraen-2-one + a holo [SpnE polyketide synthase] (rxn57688)
Consumed in:
- FAD + (3E,5E,7E,10R,12R,13E,16R,17R,18S,22S)-22-ethyl-10,12,16,18-tetrahydroxy-17-methyl-1-oxacyclodocosa-3,5,7,13-tetraen-2-one <=> FADH2 + (3E,5E,7E,10R,12R,13E,17R,18S,22S)-22-ethyl-10,12,18-trihydroxy-17-methyl-1-oxacyclodocosa-3,5,7,13-tetraene-2,16-dione (rxn43342)